host cell factor 1
KEGG ortholog K14966
Symbol: HCFC1

Pathways:
- Polycomb repressive complex (map03083)
- Cobalamin transport and metabolism (map04980)
- Herpes simplex virus 1 infection (map05168)

Diseases:
- X-linked intellectual developmental disorder (H00480)
- Methylmalonic acidemia and hyperhomocysteinemia, cblX type (H02222)

Functional classification:
- KEGG Orthology (KO) > Brite Hierarchies > Protein families: metabolism > Protein phosphatases and associated proteins
- KEGG Orthology (KO) > Brite Hierarchies > Protein families: genetic information processing > Chromosome and associated proteins
- KEGG Orthology (KO) > Brite Hierarchies > Protein families: genetic information processing > Mitochondrial biogenesis
- Protein phosphatases and associated proteins > Protein serine/threonine phosphatases > Phosphoprotein phosphatases (PPPs) > Protein phosphatase-1 > PP1-interacting proteins (PIPs)
- Chromosome and associated proteins > Eukaryotic type > Histone modification proteins > HAT complexes > NSL complex
- Chromosome and associated proteins > Eukaryotic type > Histone modification proteins > HMT complexes > COMPASS/SET1 complex
- Chromosome and associated proteins > Eukaryotic type > Histone modification proteins > HMT complexes > MLL-HCF complex
- Chromosome and associated proteins > Eukaryotic type > Histone modification proteins > Polycomb repressive complex (PRC) and associated proteins > PR-DUB complex
- Mitochondrial biogenesis > Mitochondrial quality control factors > Regulator of mitochondrial biogenesis > Other regulator of mitochondrial biogenesis

Genes in model organisms:
- Homo sapiens (human): HCFC1
- Mus musculus (house mouse): Hcfc1
- Drosophila melanogaster (fruit fly): Hcf
- Rattus norvegicus (rat): Hcfc1
- Danio rerio (zebrafish): hcfc2, hcfc1a, hcfc1b

References:
- Yokoyama A et al. Leukemia proto-oncoprotein MLL forms a SET1-like histone methyltransferase complex with menin to regulate Hox gene expression. Mol Cell Biol 24:5639-49 (2004) doi:10.1128/MCB.24.13.5639-5649.2004
- Wysocka J et al. Human Sin3 deacetylase and trithorax-related Set1/Ash2 histone H3-K4 methyltransferase are tethered together selectively by the cell-proliferation factor HCF-1. Genes Dev 17:896-911 (2003) doi:10.1101/gad.252103
